MNXR120394: reaction in the MetaNetX namespace

Reaction: (E)-caffeyl aldehyde + an oxidized flavin + H2O = (E)-4-coumaraldehyde + a reduced flavin + O2
Not balanced or not checked.
Compounds:
- (E)-caffeyl aldehyde (MNXM4498; chebi:28323), C9H8O3, charge 0, SMILES O=C/C=C/C1=CC(O)=C(O)C=C1
- an oxidized flavin (MNXM729100; chebi:60531), C12H8N4O2*, charge -1, SMILES [*]N1C2=CC(C)=C(C)C=C2N=C2C(=O)[N-]C(=O)N=C21
- H2O (WATER; mnx:WATER), H2O, charge 0, SMILES [H]O[H]
- (E)-4-coumaraldehyde (MNXM4534; chebi:28353), C9H8O2, charge 0, SMILES O=C/C=C/C1=CC=C(O)C=C1
- a reduced flavin (MNXM728238; chebi:62787), C12H11N4O2*, charge 0, SMILES [*]N1C2=CC(C)=C(C)C=C2NC2=C1NC(=O)NC2=O
- O2 (MNXM735438; chebi:15379), O2, charge 0, SMILES O=O
EC numbers: 1.14.14

The same reaction in each source database:
- MetaCyc RXN-16806: 4-coumaraldehyde + a reduced [NADPH-hemoprotein reductase] + dioxygen => caffealdehyde + an oxidized [NADPH-hemoprotein reductase] + H2O
